Curated chemical-gene interactions, Comparative Toxicogenomics Database
Organism: Rattus norvegicus

The compound results in increased activity of protein:
- Adora2a, Adora2b (PMID 16601261)

The compound results in increased expression of protein:
- Bdnf (PMID 11279263)
- Hnrnpab (PMID 21471000)

The compound results in increased phosphorylation of protein:
- Creb1 (PMID 14622123)
- Klc2 (PMID 20534517)

The compound results in decreased expression of protein:
- Th (PMID 36775207)

Interactions in context:
- [ZM 241385 binds to and results in decreased activity of ADORA2A protein] which results in decreased susceptibility to the compound (PMID 16601261)
- ZM 241385 inhibits the reaction [the compound results in increased activity of ADORA2A protein] (PMID 16601261)
- [isoalloxazine binds to and results in decreased activity of ADORA2B protein] which results in decreased susceptibility to the compound (PMID 16601261)
- isoalloxazine inhibits the reaction [the compound results in increased activity of ADORA2B protein] (PMID 16601261)
- [the compound co-treated with aniracetam] results in increased phosphorylation of AKT1 protein (PMID 15287886)
- 2,3-dioxo-6-nitro-7-sulfamoylbenzo(f)quinoxaline inhibits the reaction [[the compound co-treated with aniracetam] results in increased expression of BDNF mRNA] (PMID 15287886)
- 2-(4-morpholinyl)-8-phenyl-4H-1-benzopyran-4-one inhibits the reaction [[the compound co-treated with aniracetam] results in increased expression of BDNF mRNA] (PMID 15287886)
- 2-(4-morpholinyl)-8-phenyl-4H-1-benzopyran-4-one inhibits the reaction [[the compound co-treated with aniracetam] results in increased secretion of BDNF protein] (PMID 15287886)
- [the compound co-treated with aniracetam] results in increased expression of BDNF mRNA (PMID 15287886)
- [the compound co-treated with aniracetam] results in increased secretion of BDNF protein (PMID 15287886)
- U 0126 inhibits the reaction [[the compound co-treated with aniracetam] results in increased expression of BDNF mRNA] (PMID 15287886)
- 6-Cyano-7-nitroquinoxaline-2,3-dione inhibits the reaction [the compound inhibits the reaction [Phencyclidine results in increased activity of CASP3 protein]] (PMID 24995437)
- the compound inhibits the reaction [Phencyclidine results in increased activity of CASP3 protein] (PMID 24995437)
- Cadmium Chloride inhibits the reaction [the compound inhibits the reaction [Phencyclidine results in increased activity of CASP3 protein]] (PMID 24995437)
- Nifedipine inhibits the reaction [the compound inhibits the reaction [Phencyclidine results in increased activity of CASP3 protein]] (PMID 24995437)
- omega-agatoxin-Aa4b inhibits the reaction [the compound inhibits the reaction [Phencyclidine results in increased activity of CASP3 protein]] (PMID 24995437)
- staurosporine aglycone inhibits the reaction [the compound inhibits the reaction [Phencyclidine results in increased activity of CASP3 protein]] (PMID 24995437)
- FG 9041 inhibits the reaction [the compound results in increased phosphorylation of CREB1 protein] (PMID 14622123)
- GYKI 52466 inhibits the reaction [the compound results in increased phosphorylation of CREB1 protein] (PMID 14622123)
- GDNF protein results in decreased susceptibility to the compound (PMID 15893467)
- [the compound results in increased phosphorylation of KLC2 protein] inhibits the reaction [GRIA1 protein binds to KLC2 protein] (PMID 20534517)
- the compound inhibits the reaction [Propofol results in increased expression of GRIA2 protein] (PMID 28663055)
- [chromium mesoporphyrin results in decreased activity of HMOX1 protein] which results in decreased susceptibility to the compound (PMID 16601261)
- [the compound co-treated with aniracetam] results in increased phosphorylation of LYN protein (PMID 15287886)
- 2-(4-morpholinyl)-8-phenyl-4H-1-benzopyran-4-one inhibits the reaction [[the compound co-treated with aniracetam] results in increased phosphorylation of MAPK1 protein] (PMID 15287886)
- [the compound co-treated with aniracetam] results in increased phosphorylation of MAPK1 protein (PMID 15287886)
- Wortmannin inhibits the reaction [[the compound co-treated with aniracetam] results in increased phosphorylation of MAPK1 protein] (PMID 15287886)
- 2-(4-morpholinyl)-8-phenyl-4H-1-benzopyran-4-one inhibits the reaction [[the compound co-treated with aniracetam] results in increased phosphorylation of MAPK3 protein] (PMID 15287886)
- [the compound co-treated with aniracetam] results in increased phosphorylation of MAPK3 protein (PMID 15287886)
- Wortmannin inhibits the reaction [[the compound co-treated with aniracetam] results in increased phosphorylation of MAPK3 protein] (PMID 15287886)
- [the compound co-treated with aniracetam] results in increased phosphorylation of NTRK2 protein (PMID 15287886)
- the compound inhibits the reaction [Propofol results in decreased expression of SLC7A11 protein] (PMID 28663055)
- 1-naphthylacetylspermine inhibits the reaction [the compound results in decreased expression of TH protein] (PMID 36775207)
- aminophenyl fluorescein inhibits the reaction [the compound results in decreased expression of TH protein] (PMID 36775207)
- 1-naphthylacetylspermine inhibits the reaction [TNF protein results in increased susceptibility to the compound] (PMID 21276434)
- TNF protein results in increased susceptibility to the compound (PMID 21276434)

Effects on cell and tissue processes:
- 1-naphthylacetylspermine inhibits the reaction [TNF protein promotes the reaction [the compound promotes the reaction [Calcium results in increased activation of cysteine-type endopeptidase activity]]], in Purkinje Cells (PMID 21276434)
- the compound promotes the reaction [Calcium results in increased activation of cysteine-type endopeptidase activity], in Purkinje Cells (PMID 21276434)
- TNF protein promotes the reaction [the compound promotes the reaction [Calcium results in increased activation of cysteine-type endopeptidase activity]], in Purkinje Cells (PMID 21276434)
- 6-Cyano-7-nitroquinoxaline-2,3-dione inhibits the reaction [the compound inhibits the reaction [Phencyclidine results in increased apoptotic process]], in Brain (PMID 24995437)
- the compound inhibits the reaction [Phencyclidine results in increased apoptotic process], in Brain (PMID 24995437)
- Cadmium Chloride inhibits the reaction [the compound inhibits the reaction [Phencyclidine results in increased apoptotic process]], in Brain (PMID 24995437)
- Nifedipine inhibits the reaction [the compound inhibits the reaction [Phencyclidine results in increased apoptotic process]], in Brain (PMID 24995437)
- omega-agatoxin-Aa4b inhibits the reaction [the compound inhibits the reaction [Phencyclidine results in increased apoptotic process]], in Brain (PMID 24995437)
- staurosporine aglycone inhibits the reaction [the compound inhibits the reaction [Phencyclidine results in increased apoptotic process]], in Brain (PMID 24995437)
- [Cytarabine results in decreased cell population proliferation] inhibits the reaction [6-methyl-2-(phenylethynyl)pyridine inhibits the reaction [the compound results in increased positive regulation of neuron death]], in Spinal Cord, Astrocytes, Motor Neurons, Cells, Cultured (PMID 21232601)
- 2-(4-morpholinyl)-8-phenyl-4H-1-benzopyran-4-one inhibits the reaction [[the compound co-treated with aniracetam] inhibits the reaction [Glutamic Acid results in decreased cellular metabolic process]], in Cerebellum, Neurons, Cells, Cultured (PMID 15287886)
- 4-amino-5-(4-methylphenyl)-7-(tert-butyl)pyrazolo(3,4-d)pyrimidine inhibits the reaction [[the compound co-treated with aniracetam] inhibits the reaction [Glutamic Acid results in decreased cellular metabolic process]], in Cerebellum, Neurons, Cells, Cultured (PMID 15287886)
- [the compound co-treated with aniracetam] inhibits the reaction [Glutamic Acid results in decreased cellular metabolic process], in Cerebellum, Neurons, Cells, Cultured (PMID 15287886)
- BDNF protein affects the reaction [[the compound co-treated with aniracetam] inhibits the reaction [Glutamic Acid results in decreased cellular metabolic process]], in Cerebellum, Neurons, Cells, Cultured (PMID 15287886)
- Cycloheximide inhibits the reaction [[the compound co-treated with aniracetam] inhibits the reaction [Glutamic Acid results in decreased cellular metabolic process]], in Cerebellum, Neurons, Cells, Cultured (PMID 15287886)
- staurosporine aglycone inhibits the reaction [[the compound co-treated with aniracetam] inhibits the reaction [Glutamic Acid results in decreased cellular metabolic process]], in Cerebellum, Neurons, Cells, Cultured (PMID 15287886)
- U 0126 inhibits the reaction [[the compound co-treated with aniracetam] inhibits the reaction [Glutamic Acid results in decreased cellular metabolic process]], in Cerebellum, Neurons, Cells, Cultured (PMID 15287886)
- 1-naphthylacetylspermine inhibits the reaction [the compound affects cellular zinc ion homeostasis], in Pars Compacta, Intracellular Space (PMID 33400970)
- the compound affects cellular zinc ion homeostasis, in Pars Compacta, Intracellular Space (PMID 33400970)
- Edetic Acid inhibits the reaction [the compound affects cellular zinc ion homeostasis], in Pars Compacta, Intracellular Space (PMID 33400970)
- the compound results in increased excitatory postsynaptic potential, in Hippocampus, Neurons, Cells, Cultured (PMID 12972158)
- PTMA protein promotes the reaction [the compound results in increased excitatory postsynaptic potential], in Hippocampus, Neurons, Cells, Cultured (PMID 12972158)
- [the compound affects the susceptibility to Apomorphine] which affects motor behavior, in Pars Compacta (PMID 33400970)
- the compound results in increased neuron death, in Retina, Amacrine Cells (PMID 31199905)
- HU 211 inhibits the reaction [the compound results in increased neuron death], in Retina, Amacrine Cells (PMID 31199905)
- 1-naphthylacetylspermine inhibits the reaction [the compound results in increased positive regulation of AMPA receptor activity], in Purkinje Cells (PMID 21276434)
- 1-naphthylacetylspermine inhibits the reaction [[the compound results in increased positive regulation of AMPA receptor activity] which results in increased uptake of Cobalt], in Purkinje Cells (PMID 21276434)
- 1-naphthylacetylspermine inhibits the reaction [TNF protein promotes the reaction [the compound results in increased positive regulation of AMPA receptor activity]], in Purkinje Cells (PMID 21276434)
- 1-naphthylacetylspermine inhibits the reaction [TNF protein promotes the reaction [[the compound results in increased positive regulation of AMPA receptor activity] which results in increased uptake of Cobalt]], in Purkinje Cells (PMID 21276434)
- 6-methyl-2-(phenylethynyl)pyridine inhibits the reaction [the compound results in increased positive regulation of AMPA receptor activity], in Spinal Cord, Motor Neurons, Cells, Cultured (PMID 21232601)
- 6-methyl-2-(phenylethynyl)pyridine inhibits the reaction [[the compound results in increased positive regulation of AMPA receptor activity] which results in increased uptake of Cobalt], in Spinal Cord, Motor Neurons, Cells, Cultured (PMID 21232601)
- the compound results in increased positive regulation of AMPA receptor activity, in Purkinje Cells (PMID 21276434)
- the compound results in increased positive regulation of AMPA receptor activity, in Spinal Cord, Motor Neurons, Cells, Cultured (PMID 21232601)
- [the compound results in increased positive regulation of AMPA receptor activity] which results in increased uptake of Cobalt, in Purkinje Cells (PMID 21276434)
- [the compound results in increased positive regulation of AMPA receptor activity] which results in increased uptake of Cobalt, in Spinal Cord, Motor Neurons, Cells, Cultured (PMID 21232601)
- TNF protein promotes the reaction [the compound results in increased positive regulation of AMPA receptor activity], in Purkinje Cells (PMID 21276434)
- TNF protein promotes the reaction [[the compound results in increased positive regulation of AMPA receptor activity] which results in increased uptake of Cobalt], in Purkinje Cells (PMID 21276434)
- the compound results in increased positive regulation of necrotic cell death, in Purkinje Cells (PMID 21276434)
- TNF protein promotes the reaction [the compound results in increased positive regulation of necrotic cell death], in Purkinje Cells (PMID 21276434)
- 1-naphthylacetylspermine inhibits the reaction [TNF protein promotes the reaction [the compound results in increased positive regulation of neuron death]], in Purkinje Cells (PMID 21276434)
- 6-methyl-2-(phenylethynyl)pyridine inhibits the reaction [the compound results in increased positive regulation of neuron death], in Spinal Cord, Motor Neurons, Cells, Cultured (PMID 21232601)
- the compound results in increased positive regulation of neuron death, in Purkinje Cells (PMID 21276434)
- the compound results in increased positive regulation of neuron death, in Spinal Cord, Motor Neurons, Cells, Cultured (PMID 21232601)
- the compound results in increased positive regulation of neuron death, in Pars Compacta, Dopaminergic Neurons (PMID 30176255)
- BDNF protein inhibits the reaction [6-methyl-2-(phenylethynyl)pyridine inhibits the reaction [the compound results in increased positive regulation of neuron death]], in Spinal Cord, Motor Neurons, Cells, Cultured (PMID 21232601)
- N,N,N',N'-tetrakis(2-pyridylmethyl)ethylenediamine inhibits the reaction [the compound results in increased positive regulation of neuron death], in Pars Compacta, Dopaminergic Neurons (PMID 30176255)
- TNF protein promotes the reaction [the compound results in increased positive regulation of neuron death], in Purkinje Cells (PMID 21276434)
- ZnAF-2 analog inhibits the reaction [the compound results in increased positive regulation of neuron death], in Pars Compacta, Dopaminergic Neurons (PMID 30176255)
- the compound affects reactive oxygen species metabolic process, in Pars Compacta, Intracellular Space (PMID 36775207)
- [the compound affects reactive oxygen species metabolic process] which results in increased abundance of Reactive Oxygen Species, in Pars Compacta, Intracellular Space (PMID 36775207)
- Edetic Acid inhibits the reaction [[the compound affects reactive oxygen species metabolic process] which results in increased abundance of Reactive Oxygen Species], in Pars Compacta, Intracellular Space (PMID 36775207)
- the compound affects turning behavior, in Pars Compacta (PMID 36775207)
- the compound promotes the reaction [Apomorphine results in increased turning behavior] (PMID 30176255)
- N,N,N',N'-tetrakis(2-pyridylmethyl)ethylenediamine inhibits the reaction [the compound affects turning behavior], in Pars Compacta (PMID 36775207)
- N,N,N',N'-tetrakis(2-pyridylmethyl)ethylenediamine inhibits the reaction [the compound promotes the reaction [Apomorphine results in increased turning behavior]] (PMID 30176255)
- ZnAF-2 analog inhibits the reaction [the compound promotes the reaction [Apomorphine results in increased turning behavior]] (PMID 30176255)
- 1-naphthylacetylspermine inhibits the reaction [[the compound affects zinc ion homeostasis] which results in increased abundance of Zinc], in Pars Compacta (PMID 36775207)
- the compound affects zinc ion homeostasis, in Pars Compacta (PMID 36775207)
- [the compound affects zinc ion homeostasis] which results in increased abundance of Zinc, in Pars Compacta (PMID 36775207)
- Edetic Acid inhibits the reaction [[the compound affects zinc ion homeostasis] which results in increased abundance of Zinc], in Pars Compacta (PMID 36775207)
- the compound results in increased zinc ion import across plasma membrane, in Pars Compacta, Dopaminergic Neurons (PMID 30176255)
- N,N,N',N'-tetrakis(2-pyridylmethyl)ethylenediamine inhibits the reaction [the compound results in increased zinc ion import across plasma membrane], in Pars Compacta, Dopaminergic Neurons (PMID 30176255)

Compound: alpha-Amino-3-hydroxy-5-methyl-4-isoxazolepropionic Acid (MeSH D018350)
